Measured equilibrium constants and enthalpies of enzyme-catalysed reactions
estradiol-17(aq) + NAD(aq) = estrone(aq) + NADH(aq)
  Langer L.J.; Engel L.L.; J. Biol. Chem.; 233 583 (1958). Method: spectrophotometry. Buffer: phosphate Tris and carbonate/bicarbonate.
  - K' 0.18, T 298.15 K, pH 7, rating C
  - K' 18, T 298.15 K, pH 9, rating C
  - K' 1.8, T 298.15 K, pH 8, rating C
  - K' 180, T 298.15 K, pH 10, rating C

Thermodynamics of the reactions of estradiol 17_-dehydrogenase (EC 1.1.1.62), NIST TECRDB.